Xaa-Pro dipeptidase (gene PEPQ, UniProt Q5PKQ1, HMDBP14077); also called X-Pro dipeptidase, Imidodipeptidase, Proline dipeptidase, Prolidase

Organism: Salmonella enterica subsp. enterica serovar Paratyphi A str. ATCC 9150
EC: 3.4.13.9
Specific function: Splits dipeptides with a prolyl residue in the C-terminal position.
Domains: Peptidase_M24 (PF00557)

Associated metabolites
Prolyl

Gene Ontology
Molecular function: metal ion binding; metalloexopeptidase activity; phosphoric triester hydrolase activity; proline dipeptidase activity

References
PMID 15531882